Organisms with evidence: Escherichia coli K-12 substr. MG1655
Source: MetaCyc
The source copy stores no step order; order and directions below are inferred from shared metabolites.

Reaction steps:
1. coenzyme A + an acetyl-[acp] <=> acetyl-CoA + a soluble [acyl-carrier protein] (EC 2.3.1.38)
   enzyme: acetyl-CoA:ACP transacylase [Escherichia coli], encoded by fabH (b1091); inhibited by pantetheine (competitive), thiolactomycin, coenzyme A (competitive), iodoacetamide, N-ethylmaleimide; located in cytosol
2. acetyl-CoA + a [carboxyl-carrier protein dimer]-N6-carboxybiotinyl-L-lysine => malonyl-CoA + a [biotin carboxyl-carrier-protein dimer]-N6-biotinyl-L-lysine (EC 2.1.3.15)
   enzyme: acetyl-CoA carboxylase [Arabidopsis thaliana], encoded by ACCD (AtCg00500) + CAC3 (At2g38040); located in chloroplast
   enzyme: biotin carboxylase [Homo sapiens], encoded by ACC2 (O00763); located in membrane, mitochondrion, nucleus, cytoplasm
   enzyme: acetyl/propionyl-coa carboxylase alpha chain [Mycobacterium tuberculosis], encoded by accD6 (Rv2247) + accA3 (Rv3285)
   enzyme: acetyl-CoA carboxyltransferase [Chloroflexus aurantiacus], encoded by accD (Caur_1648) + accA (A9WBQ8)
   enzyme: acetyl-CoA carboxylase [Homo sapiens], encoded by ACC1 (Q13085); located in cytoskeleton, cytosol, mitochondrion, cytoplasm, nucleolus
   enzyme: acetyl CoA carboxytransferase [Acidianus brierleyi], encoded by accB (Q877I4) + accC (Q877I5) + pccB (Q877I3); activated by Mg2+ (allosteric); inhibited by (R)-methylmalonyl-CoA, succinyl-CoA, coenzyme A, malonyl-CoA
   enzyme: acetyl-CoA carboxyltransferase [Escherichia coli], encoded by accA (b0185) + accD (b2316); inhibited by dethiobiotin (noncompetitive), an acyl-[acyl-carrier protein], moiramide B (competitive), a pyrrolidine dione; located in cytosol
   enzyme: acetyl-CoA carboxytransferase [Metallosphaera sedula], encoded by Msed_1375 (A4YGI1) + Msed_0148 (A4YD23) + Msed_0147 (A4YD22)
3. malonyl-CoA + a soluble [acyl-carrier protein] => coenzyme A + a malonyl-[acp] (EC 2.3.1.39)
   enzyme: malonyl CoA-acyl carrier protein transacylase [Homo sapiens], encoded by MCAT (Q8IVS2); located in mitochondrion, membrane
   enzyme: malonyl CoA-acyl carrier protein transacylase, mitochondrial [Saccharomyces cerevisiae], encoded by MCT1 (YOR221C)
   enzyme: [acyl-carrier protein] S-malonyltransferase, gene not recorded
   enzyme: malonyl-CoA:ACP transacylase, gene not recorded
   enzyme: [acyl-carrier-protein] S-malonyltransferase [Escherichia coli], encoded by fabD (b1092); inhibited by coenzyme A (competitive), p-chloromercuribenzoate, a malonyl-[acp] (competitive), iodoacetamide, acetyl-CoA (competitive), N-ethylmaleimide; located in cytosol
   enzyme: [acyl-carrier-protein] S-malonyltransferase, encoded by mmpC (Q8RL73)
   enzyme: [acyl-carrier-protein] S-malonyltransferase [Brassica napus], encoded by Fab D
   enzyme: [acyl-carrier-protein] S-malonyltransferase [Mycobacterium tuberculosis], encoded by fabD
   follows step 4, 1
4. an acetyl-[acp] + a malonyl-[acp] + H+ => a soluble [acyl-carrier protein] + an acetoacetyl-[acp] + CO2 (EC 2.3.1.41, 2.3.1.179)
   enzyme: acetoacetyl-[acyl-carrier-protein] synthase [Saccharomyces cerevisiae], encoded by CEM1 (YER061C)
   enzyme: acetoacetyl-[acp] synthase [Escherichia coli], encoded by fabB (b2323); inhibited by iodoacetamide, thiolactomycin, cerulenin; located in cytosol
   enzyme: acetoacetyl-[acp] synthase [Escherichia coli], encoded by fabF (b1095); inhibited by cerulenin, thiolactomycin; located in cytosol
   enzyme: acetoacetyl-[acp] synthase [Homo sapiens], encoded by OXSM (Q9NWU1); located in cytosol, mitochondrion
5. acetyl-CoA + a malonyl-[acp] + H+ => an acetoacetyl-[acp] + coenzyme A + CO2 (EC 2.3.1.180)
   enzyme: acetoacyl-[acp] synthase [Mycobacterium tuberculosis], encoded by fas (P95029)
   enzyme: β-ketoacyl-ACP synthase [Escherichia coli], encoded by fabH (b1091); inhibited by thiolactomycin, an acyl-[acyl-carrier protein] (competitive), an acyl-[acyl-carrier protein]; located in cytosol
   enzyme: β-ketoacyl-[acyl-carrier-protein] synthase [Pseudomonas aeruginosa], encoded by fabY (PA5174)
   enzyme: beta-ketoacyl-ACP synthase [Pisum sativum], encoded by KAS III
   follows step 1, 3

Genes (27): fabH, ACCD, CAC3, ACC2, accD6, accA3, accD, accA, ACC1, accB, accC, pccB, Msed_1375, Msed_0148, Msed_0147, MCAT, MCT1, fabD, mmpC, Fab D, CEM1, fabB, fabF, OXSM, fas, fabY, KAS III

Pathway name: superpathway of fatty acid biosynthesis initiation

Identifier: FASYN-INITIAL-PWY
Pathway class: Fatty Acid Biosynthesis Initiation
Part of: superpathway of fatty acid biosynthesis I (E. coli)
Sub-pathways: fatty acid biosynthesis initiation (type II)
Linked pathways: fatty acid elongation -- saturated
Expected taxonomic range: Entamoebidae; Metazoa; Fungi; Bacteria
Key reactions: beta-ketoacyl-ACP synthase
References: PMID 17112527, 12654921, 11094259, 10446384, 18384517, 1551888, 15952903, 14660674, 12882974

Summary:
General Background

Fatty acids are key building blocks for the phospholipid components of cell membranes and are determinants of intracellular communication, in the form of lipid second messengers [PMID 11094259], and fatty acyl moieties of proteins that modify their location and function [PMID 10446384].

There are two basic types of fatty acid (FAS) biosynthesis mechanisms. The type I system is found in mammals and lower eukaryotes. The mammalian system consists of a single gene product that contains all of the reaction centers required to produce a fatty acid (see fatty acid synthase from Homo sapiens), while the system of lower eukaryotes (such as yeast) consists of two genes, whose polypeptide products combine to form a multifunctional complex (see fatty acid synthase from Saccharomyces cerevisiae).

Type II systems are found in bacteria, plants [PMID 15952903], parasites of the Apicomplexa phylum [PMID 17112527] and mitochondria [PMID 12882974, 12654921]. The reactions in these systems are catalyzed by a series of individual soluble proteins that are each encoded by a discrete gene, and the pathway intermediates are transferred between the enzymes as thioesters of a holo-[acyl-carrier protein].

The best studied pathway is that of Escherichia coli K-12, from which all the enzymes have been purified and crystalized. In plants fatty acid synthesis occurs mainly in plastids of leaf mesophyll cells, seeds, and oil-accumulating fruits. Although most of the synthesis occurrs in plastids, it has been shown that mitochondria are also capable of synthesizing fatty acids [PMID 14660674].

Fatty acid biosynthesis starts with an initiation sequence that produces an acetoacetyl-[acp], an activated molecule that is used for subsequent elongation reactions, which ultimately produce the final fatty acid products. This superpathway describes only the initiation sequence, subsequent elongation reactions are described in the pathways fatty acid elongation -- saturated and (5Z)-dodec-5-enoate biosynthesis.

About This Pathway

Escherichia coli K-12 has several different routes in which it can produce acetoacetyl-ACP, using different combinations of its three β-ketoacyl-ACP synthases (KAS), KASI, KASII and KASIII, which are encoded by fabB, fabF and fabH, respectively. In general, the fabH-encoded enzyme is responsible for the initiation of fatty acid elongation, utilizing acyl-coA primers, while the fabB/ fabF products are responsible for the subsequent rounds of elongation, condensing malonyl-ACP with different length acyl-ACPs to extend the acyl chain by two carbons [PMID 15952903, 18384517].

Three pathways for the initiation of fatty acid biosynthesis have been proposed [PMID 1551888].

In the first pathway (see fatty acid biosynthesis initiation I) KASIII catalyzes the condensation of acetyl-CoA with a malonyl-[acp] to yield an acetoacetyl-[acp].

In the second pathway (see fatty acid biosynthesis initiation II) the acetate moiety is first transferred from acetyl-CoA to an acetyl-[acp] by acetyl-CoA:ACP transacylase (this is a second function of KASIII; it is not clear whether an additional dedicated enzyme exists in the organism). The acetyl-ACP is then condensed with a malonyl-[acp] by KASI (or alternatively KASII).

The third pathway (see fatty acid biosynthesis initiation III) involves the decarboxylation of a malonyl-[acp] by KASI to form an acetyl-[acp] followed by subsequent condensation with a second a malonyl-[acp].

It is now believed that KASIII is the key enzyme in the initiation of fatty acids biosynthesis [PMID 15952903]. It selectively catalyzes the formation of acetoacetyl-ACP and specifically uses CoA thioesters rather than acyl-ACP as the primer. The products tend to be shorter than the products of KASI and II, which are involved primarily in elongation reactions, and unlike the other two enzymes, KASIII cannot participate in the terminal elongation steps of fatty acid biosynthesis.

While KASI and KASII have been shown in vitro to utilize substrates with short acyl moieties, forming acetoacetyl-ACP, the importance of these enzyme for initiation of fatty acid biosynthesis in vivo is not clear [PMID 15952903].
